# Max (MYC associated transcriptional regulator X)

Organism: Rattus norvegicus
Source: PhosphoSitePlus regulatory sites

Modified sites with a known effect (2):
- S2 phosphorylation: ______MsDNDDIEV | function: molecular association, regulation | other binding: DNA (effect not reported) | note: increases both the on- and off-rates for DNA binding | PMID 8247525
- S11 phosphorylation: NDDIEVEsDEEQPRF | function: molecular association, regulation | other binding: DNA (effect not reported) | note: increases both the on- and off-rates for DNA binding | PMID 8247525

Protein type: DNA-binding; Transcription factor
UniProt: P52164
